Relations of Homo sapiens FTH1P11 in Comparative Toxicogenomics Database, through Pathway Commons

FTH1P11 is affected by Arsenic [PMID 32525701]; Silver [PMID 24974767]; bisphenol A [PMID 27685785]; chloropicrin [PMID 26352163]; crocidolite asbestos [PMID 29523930]; methylparaben [PMID 31745603]; temozolomide [PMID 31758290]; zoledronic acid [PMID 24714768].